Organism: Moorella thermoacetica (strain ATCC 39073 / JCM 9320)

Sub-pathway: protein N(6)-(lipoyl)lysine from octanoyl-[acyl-carrier-protein]
Member: Octanoyltransferase LipM, gene lipM (Moth_1939), UniProt Q2RH52, EC 2.3.1.181
  octanoyl-[ACP] + L-lysyl-[protein] = N(6)-octanoyl-L-lysyl-[protein] + holo-[ACP] + H(+) [RHEA:17665]
  Evidence for the pathway: by sequence model
Step 2 of 2: Lipoyl synthase, gene lipA (Moth_1762), UniProt Q2RHM6, EC 2.8.1.8
  [[Fe-S] cluster scaffold protein carrying a second [4Fe-4S](2+) cluster] + N(6)-octanoyl-L-lysyl-[protein] + 2 oxidized [2Fe-2S]-[ferredoxin] + 2 S-adenosyl-L-methionine + 4 H(+) = [[Fe-S] cluster scaffold protein] + N(6)-[(R)-dihydrolipoyl]-L-lysyl-[protein] + 4 Fe(3+) + 2 hydrogen sulfide + 2 5'-deoxyadenosine + 2 L-methionine + 2 reduced [2Fe-2S]-[ferredoxin] [RHEA:16585]
  Cofactors: [4Fe-4S] cluster
  Location: Cytoplasm
  Function: Catalyzes the radical-mediated insertion of two sulfur atoms into the C-6 and C-8 positions of the octanoyl moiety bound to the lipoyl domains of lipoate-dependent enzymes, thereby converting the octanoylated domains into lipoylated derivatives.
  Evidence for the pathway: by sequence model

Pathway: protein lipoylation via endogenous pathway (protein modification) in Moorella thermoacetica (strain ATCC 39073 / JCM 9320).
